Organism: Homo sapiens
Source: kinase.com, subfamily

Members (4):
MAP3K10, MAP3K11, MAP3K21, MAP3K9

Category: MLK